Pathway figure: Hedgehog signaling inhibition by the small molecule Smoothened inhibitor GDC-0449 in the bone forming prostate cancer xenograft MDA PCa 118b
Paper: Hedgehog signaling inhibition by the small molecule Smoothened inhibitor GDC-0449 in the bone forming prostate cancer xenograft MDA PCa 118b. Maria Karlou, et al. Prostate. ;72(15):1638-1647. PMC4977841, F1
Candidate Homo sapiens genes, from OCR of the figure and alias matching: SHH, SMO, SUFU, GLI2
Candidate Mus musculus genes, from OCR of the figure and alias matching: Shh, Smo, Sufu, Gli2, Gli1

Caption: A: In the absence of ligand, the transmembrane receptor Patched (Ptch) normally inhibits the signaling function of another transmembrane protein, Smoothened (Smo), thereby blocking the expression of target genes. In that inactive situation, Suppressor of Fused (SuFu) prevents Gli from translocating to the nucleus.B: In the presence of the ligand Sonic Hedgehog (Shh), the repression of Smo is relieved after binding of Shh to Ptch. Smo further transduces a signal resulting in the release of transcription factor Gli from the cytoplasmic proteins Fused (Fu) and SuFu. In the active situation SuFu is inhibited by Fu and Gli is released, translocates to the nucleus and activates target genes transcription, such as Ptch and Gli1.
